MNXR167322: reaction in the MetaNetX namespace

Reaction: dodecanoyl-CoA (MNXM1092909) + 1-hexadecanoyl-sn-glycero-3-phosphocholine (MNXM1107742) = 1-hexadecanoyl-2-dodecanoyl-sn-glycero-3-phosphocholine (MNXM69292) + CoA (MNXM727276)
Mass and charge balanced.
Compounds:
- dodecanoyl-CoA (MNXM1092909; chebi:57375), C33H54N7O17P3S, charge -4, SMILES CCCCCCCCCCCC(=O)SCCNC(=O)CCNC(=O)[C@H](O)C(C)(C)COP(=O)([O-])OP(=O)([O-])OC[C@H]1O[C@@H](N2C=NC3=C2N=CN=C3N)[C@H](O)[C@@H]1OP(=O)([O-])[O-]
- 1-hexadecanoyl-sn-glycero-3-phosphocholine (MNXM1107742; chebi:72998), C24H50NO7P, charge 0, SMILES CCCCCCCCCCCCCCCC(=O)OC[C@@H](O)COP(=O)([O-])OCC[N+](C)(C)C
- 1-hexadecanoyl-2-dodecanoyl-sn-glycero-3-phosphocholine (MNXM69292; chebi:75018), C36H72NO8P, charge 0, SMILES CCCCCCCCCCCCCCCC(=O)OC[C@H](COP(=O)([O-])OCC[N+](C)(C)C)OC(=O)CCCCCCCCCCC
- CoA (MNXM727276; chebi:57287), C21H32N7O16P3S, charge -4, SMILES CC(C)(COP(=O)([O-])OP(=O)([O-])OC[C@H]1O[C@@H](N2C=NC3=C2N=CN=C3N)[C@H](O)[C@@H]1OP(=O)([O-])[O-])[C@@H](O)C(=O)NCCC(=O)NCCS

The same reaction in each source database:
- Rhea 37515: dodecanoyl-CoA + 1-hexadecanoyl-sn-glycero-3-phosphocholine = 1-hexadecanoyl-2-dodecanoyl-sn-glycero-3-phosphocholine + CoA
